LINC00471 (Homo sapiens): relations recorded in Comparative Toxicogenomics Database

LINC00471 is affected by Aflatoxin B2 alpha [PMID 30157460]; N-Nitrosopyrrolidine [PMID 32234424]; benzo[a]pyrene [PMID 27901495]; sunitinib [PMID 31533062].